Cysltr2 (MGI:MGI:1917336)
GO-CAM causal activity model. Organism: Mus musculus.

Annotated activities:
- Cysltr2 has cysteinyl leukotriene receptor activity [direct assay: PMID 11591709]
- Cysltr2 acts causally upstream of or within G protein-coupled receptor signaling pathway [sequence similarity: PMID 11854273]
Other statements:
- Cysltr2 (located in membrane) [sequence similarity: PMID 11854273]